myristoylcarnitine
Mus musculus, Comparative Toxicogenomics Database, MeSH C538774

Effects on cell and tissue processes:
- [Doxorubicin affects carnitine metabolic process] which affects the abundance of myristoylcarnitine, in Serum (PMID 36587877)
- [sodium p-perfluorous nonenoxybenzene sulfonate affects carnitine metabolic process] which results in decreased abundance of myristoylcarnitine, in Serum (PMID 35377151)
